Organism: Arabidopsis thaliana
Source: AraCyc PMN 17

Steps:
1. α-D-glucose 6-phosphate <=> β-D-glucose 6-phosphate (EC 5.1.3.15; spontaneous)
   enzyme: glucose-6-phosphate 1-epimerase, encoded by AT4G25900, AT3G01590, AT4G23730, AT5G66530, AT5G14500, AT3G61610, AT5G57330
2. UDP-α-D-glucose + pyrophosphate <=> α-D-glucopyranose 1-phosphate + UTP + H+ (EC 2.7.7.64, 2.7.7.9)
   enzyme: UTP:glucose-1-phosphate uridylyltransferase, encoded by AT5G52560; evidence: PMID 16757173, 19509290. Note: USP is a UDP-sugar pyrophosphorylase with a broad substrate specificity [PMID 16757173, 17341835]. Therefore it is likely to participate in several related nucleotide sugar salvage pathways. It may also contribute to the de novo biosynthesis of UDP-GlcA via the UDP-α-D-glucuronate biosynthesis (from myo-inositol) pathway [PMID 16757173]. In one study, it was shown to have a preference for α-D-glucuronate 1-phosphate in the forward direction and UDP-α-D-glucuronate in the reverse direction in vitro. The enzyme also had a strict preference for UTP as a nucleotide donor and required Mn2+ or Mg2+ but did not function with Ca2+ [PMID 16757173]. There is some disagreement about whether the enzyme acts on β-L-arabinose 1-phosphate and α-D-xylose 1-phosphate at physiologically relevant levels [PMID 16757173, 17341835]. There was also no direct characterization of the ability of USP to act on α-D-galacturonate 1-phosphate (GalA-1-P), however, if purified recombinant USP is added to a reaction mixture containing the products of GalAK, including GalA-1-P, then UDP-α-D-galacturonate is formed [PMID 19509290]. Expression analysis indicates that USP transcripts are present in Arabidopsis seedlings, rosettes, and inflorescences and UDP-glucuronate pyrophosphorylase activity can also be detected in these organs and tissues although it cannot be conclusively attributed to USP [PMID 16757173].
   enzyme: ADP:glucose-1-phosphate adenylyltransferase, encoded by AT5G18200; evidence: PMID 16519510
   enzyme: glucose-1-phosphate uridylyltransferase, encoded by AT2G35020; evidence: PMID 20557289. Note: UDP-N-acetylglucosamine (UDP-GlcNAc) is an essential precursor for glycoprotein and glycolipid biosynthesis in plants and it can also serve as a regulatory modification on signaling proteins. This enzyme, GlcNAc1pUT2, is capable of synthesizing UDP-N-acetyl-α-D-glucosamine (UDP-GlcNAc) from UTP and N-acetyl-α-D-glucosamine 1-phosphate in vitro [PMID 20557289]. It can also catalyze the reverse reaction using UDP-GlcNAc and the less common 4-epimer, UDP-N-acetyl-D-galactosamine (UDP-GalNAc) [PMID 20557289]. In addition, unlike the related protein GlcNAc1pUT1, this enzyme can also act on α-D-glucopyranose 1-phosphate.
   enzyme: UTP-monosaccharide-1-phosphate uridylyltransferase, encoded by AT3G56040, AT5G17310
3. β-D-fructofuranose 6-phosphate <=> α-D-glucose 6-phosphate (EC 5.3.1.9)
   enzyme: glucose-6-phosphate isomerase, encoded by AT5G42740
   enzyme: phosphoglucose isomerase, encoded by PGI1 (AT4G24620); evidence: PMID 10806248. Note: An Arabidopsis mutant (pgi1-1) with a missense mutation of the PGI1 gene has a reduced plastidic phosphoglucose isomerase (PGI) activity representing only 6.5% of that of the wild-type [PMID 10806248]. The mutant is deficient in starch synthesis.
4. D-glucopyranose 6-phosphate <=> α-D-glucopyranose 1-phosphate (EC 5.4.2.2)
   enzyme: phosphoglucomutase, encoded by PGM (AT5G51820)
   enzyme: phosphoglucomutase (alpha-D-glucose-1,6-bisphosphate-dependent), encoded by AT5G17530, AT1G23190, AT1G70820, AT1G70730
5. H+ + α-D-glucopyranose 1-phosphate + ATP => ADP-α-D-glucose + pyrophosphate (EC 2.7.7.27)
   enzyme: glucose-1-phosphate adenylyltransferase, encoded by AT1G05610, ApL3 (AT4G39210), ApL2 (AT1G27680), ApL4 (AT2G21590)
6. ADP-α-D-glucose + a 1,4-α-D-glucan <=> ADP + a 1,4-α-D-glucan (EC 2.4.1.21)
   enzyme: starch synthase, encoded by AT5G65685
   enzyme: starch synthase, encoded by AT5G24300; evidence: PMID 23393426. Note: SSI (SS1) is a soluble starch synthase involved in the formation of amylopectin. It preferentially acts on glucan chains that have 9-10 glucans [PMID 23393426]. Analyses of the phenotype of ss1 mutants suggest that this enzyme plays an important role in transient starch biosynthesis in the leaves [PMID 16045475].
   enzyme: soluble starch synthase III, encoded by SSIII (AT1G11720); located in chloroplast, chloroplast stroma; evidence: PMID 23393426. Note: SSIII (SS3) is a soluble starch synthase that is required for normal amylopectin formation in conjunction with SSII [PMID 18811962, 21624979, 19666739]. SSIII appears to have a preference for glucan chains that have more than 25 glucosyl units [PMID 23393426].
   enzyme: starch synthase, encoded by SSII (AT3G01180); located in chloroplast stroma, chloroplast; evidence: PMID 23393426. Note: SSII (SS2) is a soluble starch synthase that is required for normal amylopectin formation in conjunction with SSIII [PMID 18811962, 21624979]. SSII appears to have a preference for glucan chains with 13-22 glucosyl units [PMID 23393426].
   enzyme: soluble starch synthase IV, encoded by SSIV (AT4G18240); located in chloroplast, chloroplast stroma; evidence: PMID 23393426. Note: SSIV (SS4) is a soluble starch synthase that is required for normal amylopectin formation [PMID 19666739, 17217470]. SSIV appears to play a role in starch granule initiation [PMID 23393426].
7. a 1,4-α-D-glucan => a (1,6)-α-D-glucosyl-(1,4)-α-glucan (EC 2.4.1.18)
   enzyme: 1,4-alpha-glucan branching enzyme, encoded by AT5G03650. Note: BE2 (branching enzyme 2)
8. n (1,6)-α-D-glucosyl-(1,4)-α-glucan + n H2O => n malto-oligosaccharide + n (1,6)-α-D-glucosyl-(1,4)-α-glucan (EC 3.2.1.68)
   enzyme: isoamylase, encoded by ISA2 (AT1G03310); located in chloroplast. Note: ISA2 is plastidial protein that shows sequence similarity with isoamylases, but, is predicted to act as a non-catalytic subunit of a heteromultimeric isoamylase in the model plant Arabidopsis thaliana col [PMID 12509527, 15743447, 23393426]. ISA1 and ISA2 appear to play a role in starch biosynthesis whereas ISA3 seems to participate in starch degradation [PMID 15743447, 16495218]. Given its importance in forming a functional isoamylase complex, isa2 mutants have an altered amylopectin structure and an increased level of an abnormal soluble polysaccharide called phytoglycogen [PMID 15849301, 15743447].
   enzyme: isoamylase, encoded by AT2G39930. Note: ISA1 is an isoamylase in the model plant Arabidopsis thaliana col. ISA1 and ISA2 appear to play a role in starch biosynthesis whereas ISA3 seems to participate in starch degradation [PMID 15743447, 16495218]. isa1 mutants have an altered amylopectin structure and an increased level of an abnormal soluble polysaccharide called phytoglycogen [PMID 15849301, 15743447].
9. n (1,6)-α-D-glucosyl-(1,4)-α-glucan => n amylopectin
   no enzyme is linked to this step in the database
10. ADP-α-D-glucose + n 1,4-α-D-glucan => ADP + n α-amylose (EC 2.4.1.242)
   enzyme: granule-bound starch synthase I, encoded by AT1G32900. Note: GSSBI is a granule-bound starch synthase I involved in amylose biosynthesis [PMID 12777053, 21624979].
   follows step 6
11. n α-amylose => n amylopectin (EC 2.4.1.18)
   no enzyme is linked to this step in the database
12. n amylopectin + α-amylose => n starch
   no enzyme is linked to this step in the database
   follows step 10, 9
13. sucrose + H2O => β-D-fructofuranose + D-glucopyranose (EC 3.2.1.26, 3.2.1.48)
   enzyme: beta-fructofuranosidase, encoded by AT1G72000
   enzyme: neutral/alkaline invertase, encoded by CINV2 (AT4G09510); evidence: PMID 17220200. Note: CINV2 appears to function as a neutral invertase based on the phenotype of a cinv1/cinv2 double mutant ([PMID 19470642] cf [PMID 17220200]). It is predicted to be a cytosolic enzyme. CINV1, CINV2, and possibly other cytosolic invertases may play an important role in supplying carbon from sucrose to non-photosynthetic tissues [PMID 19470642].
   enzyme: neutral/alkaline invertase, encoded by CINV1 (AT1G35580); located in cytosol, nucleus, membrane; evidence: PMID 17220200, 21441406, 19470642. Note: CINV1 functions as an alkaline/neutral invertase in in vitro assays and plants with a mutation in the CINV1 gene have reduced invertase activity [PMID 17220200, 21441406]. The question of whether this enzyme should be categorized as neutral or alkaline has not yet been conclusively determined because different pH optima were reported in two different papers. One falls in the neutral range (pH 7.0-8.0) [PMID 17220200] while the other falls into the alkaline range (pH ~9.5) [PMID 21441406]. However, the Km values for sucrose reported in the two papers are quite similar: (~9.9 mM) [PMID 17220200] and (8.4 mM) [PMID 21441406]. The enzyme appears to be primarily cytosolic, but can also be detected in the nucleus and at membranes when expressed as an RFP fusion protein [PMID 17220200]. CINV1, CINV2, and possibly other cytosolic invertases may play an important role in supplying carbon from sucrose to non-photosynthetic tissues [PMID 19470642]. atinvg mutants have reduced root growth, reduced invertase activity, and increased expression of antioxidant genes under basal conditions. The levels of CINV1 / A/N-InvG transcripts rise in response to a hydrogen peroxide treatment [PMID 21441406]. These findings suggest that A/N-InvG may play a role in maintaining reactive oxygen species homeostasis in Arabidopsis cells [PMID 21441406]. CINV1 / A/N-INVG has been shown to interact with PIP5K9, a phosphatidylinositol monophosphate kinase [PMID 17220200].
   enzyme: neutral invertase, encoded by A/N-InvA (AT1G56560); inhibited by tris; located in mitochondrion; evidence: PMID 21441406. Note: A/N-InvA is a neutral invertase that breaks sucrose down into D-fructose and α-D-glucopyranose, based on in vitro assays using recombinant A/N-InvA and on enzyme assays performed using atinva mutants [PMID 21441406]. A/N-InvA is member of the larger family of alkaline/neutral invertases (GH100). GFP-tagged A/N-InvA localizes to the mitochondria. It is unclear what role the enzyme plays in that compartment, but it might be involved in interactions with mitochrondrial-associated hexokinases [PMID 21441406]. atinva mutants have reduced root growth, reduced invertase activity, and increased expression of antioxidant genes under basal conditions. The levels of A/N-InvA transcripts rise in response to a hydrogen peroxide treatment. These findings suggest that A/N-InvA may play a role in maintaining reactive oxygen species homeostasis in Arabidopsis cells [PMID 21441406].
   enzyme: invertase, encoded by cwINV4 (AT2G36190); located in cell wall (sensu Viridiplantae); evidence: PMID 19861655. Note: cwINV4 appears to function as a cell wall invertase based on the phenotype of cwinv4 mutants [PMID 19861655]. In addition, visualization of a cwINV4:GFP fusion protein provided some evidence of a cell wall localization for the protein [PMID 19861655]. cwINV4 transcripts are expressed at high levels in lateral and median nectaries and this enzyme plays an important role in nectar production [PMID 19861655].
   enzyme: invertase, encoded by AT3G13790
   enzyme: alkaline/neutral invertase, encoded by A/N-InvE (AT5G22510); located in chloroplast; evidence: PMID 20304912, 18034262. Note: A/N-INV-E is an alkaline/neutral invertase based on in vitro assays using recombinant protein [PMID 20304912] and experiments performed with inve (SALK_138953) mutants [PMID 18034262]. Recombinant A/N-InvE cannot hydrolyze other disaccharides (maltose, lactose, trehalose, cellobiose, and galactinol) in vitro [PMID 20304912]. Fluorescently-tagged A/N-InvE localizes to the chloroplast [PMID 18034262]. Therefore, a truncated version of the protein lacking the putative signal peptide was used for the in vitro assays [PMID 20304912]. A/N-InvE is implicated in the development of the photosynthetic apparatus and nitrogen assimilation in seedlings [PMID 20304912]. inve mutants also have reduced starch contents suggesting that this enzyme might be involved in carbohydrate storage and/or remobilization processes and may play a role in inter-organeller carbon flows [PMID 18034262].
14. D-glucopyranose + ATP => D-glucopyranose 6-phosphate + ADP + H+ (EC 2.7.1.1, 2.7.1.2)
   enzyme: hexokinase, encoded by AT1G47845, AT5G62573
   enzyme: hexokinase, encoded by HXK2 (AT2G19860); evidence: PMID 9014361, 10402427. Note: The Arabidopsis thaliana gene HXK2 was selected for its ability to complement the phenotype of the hxk1 hxk2 yeast double mutant, which completely lacks hexokinase (HXK) activity. The gene allowed the recombinant yeast strains to grown on media supplemented with fructose [PMID 9014361]. In spite of their ability to confer fructose utilization to the recombinant yeast, the enzyme encoded by this gene is unlikely to be a fructokinase as it is able to phosphorylate glucose (data not shown in [PMID 9014361]). A later study showed that its paralog Hexokinase-1 was indeed able to catalyze the phosphorylation of both glucose and fructose [PMID 10402427], although the enzyme shows a definite preference for the former. This, however, has not been demonstrated for the enzyme encoded by HXK2.
   enzyme: glucokinase, encoded by AT4G37840, AT3G20040, AT1G50460
   enzyme: hexokinase, encoded by HXK1 (AT4G29130); evidence: PMID 10402427, 9014361, 16376570. Note: The Arabidopsis thaliana gene HXK1 was selected for its ability to complement the phenotype of the hxk1 hxk2 yeast double mutant, which completely lacks hexokinase (HXK) activity. The gene allowed the recombinant yeast strains to grown on media supplemented with fructose [PMID 9014361]. In spite of their ability to confer fructose utilization to the recombinant yeast, the enzyme encoded by this gene is unlikely to be a fructokinase as it is able to phosphorylate glucose (data not shown [PMID 9014361]). However, a later study showed that the enzyme was indeed able to catalyze the phosphorylation of both glucose and fructose [PMID 10402427], although the enzyme shows a definite preference for the former.
   enzyme: glucokinase//fructokinase, encoded by AT1G47840
15. β-D-fructofuranose + ATP => H+ + β-D-fructofuranose 6-phosphate + ADP (EC 2.7.1.4)
   enzyme: fructokinase, encoded by AT1G06020, AT1G47845, AT2G31390, AT5G51830, AT4G37840, AT3G59480, AT1G69200, AT3G20040, AT4G28706, AT1G06030, AT4G10260, AT1G66430, AT1G50390, AT3G54090, AT1G50460, AT1G47840
   enzyme: hexokinase, encoded by HXK1 (AT4G29130); evidence: PMID 10402427, 9014361, 16376570. Note: The Arabidopsis thaliana gene HXK1 was selected for its ability to complement the phenotype of the hxk1 hxk2 yeast double mutant, which completely lacks hexokinase (HXK) activity. The gene allowed the recombinant yeast strains to grown on media supplemented with fructose [PMID 9014361]. In spite of their ability to confer fructose utilization to the recombinant yeast, the enzyme encoded by this gene is unlikely to be a fructokinase as it is able to phosphorylate glucose (data not shown [PMID 9014361]). However, a later study showed that the enzyme was indeed able to catalyze the phosphorylation of both glucose and fructose [PMID 10402427], although the enzyme shows a definite preference for the former.
   follows step 13

Genes (59): AT4G25900, AT3G01590, AT4G23730, AT5G66530, AT5G14500, AT3G61610, AT5G57330, USP, AT5G18200, GlcNAc1pUT2, UGP3, UGP2, AT5G42740, PGI1, PGM, AT5G17530, PGM3, AT1G70820, PGM2, APS2, APL3, APL2, APL4, AT5G65685, SS1, SS3, SS2, SS4, SBE2.2, DBE1, ISA1, GBSS1, A/N-InvF, CINV2, CINV1, A/N-InvA, cwINV4, ATBFRUCT1, INV-E, AT1G47845, HXK2, HKL3, ATHXK4, AT5G62573, HKL1, HXK1, HXK3, AT1G06020, AT2G31390, AT5G51830, AT3G59480, FLN2, AT4G28706, AT1G06030, AT4G10260, AT1G66430, AT1G50390, FLN1, UGP1

Pathway name: superpathway of sucrose and starch metabolism I (non-photosynthetic tissue)

Identifier: PWYQT-4466
Sub-pathways: starch biosynthesis; sucrose degradation III (sucrose invertase)
